C-X-C chemokine receptor type 1 (gene CXCR1, UniProt P25024, HMDBP07641, locus 2q35); also called CD181 antigen, CDw128a, CXC-R1, CXCR-1, High affinity interleukin-8 receptor A, IL-8 receptor type 1, IL-8R A

Organism: Homo sapiens
Location: Cell membrane; Multi-pass membrane protein
General function: Involved in G-protein coupled receptor protein signaling pathway
Specific function: Receptor to interleukin-8, which is a powerful neutrophils chemotactic factor. Binding of IL-8 to the receptor causes activation of neutrophils. This response is mediated via a G-protein that activate a phosphatidylinositol-calcium second messenger system. This receptor binds to IL-8 with a high affinity and to MGSA (GRO) with a low affinity
Domains: 7tm_1 (PF00001)

Associated metabolites
Calcium; Ketoprofen (PMID 15974585, 11331079, 9093816)

Gene Ontology
Component: cell part; integral to membrane; intrinsic to membrane; membrane part
Function: interleukin-8 receptor activity; cytokine receptor activity; molecular transducer activity; signal transducer activity; receptor activity; transmembrane receptor activity
Process: chemotaxis; response to chemical stimulus; g-protein coupled receptor protein signaling pathway; signaling; signaling pathway; cell surface receptor linked signaling pathway; response to stimulus

References
PMID 14702039, PMID 15815621, PMID 15489334, PMID 10368283, PMID 11196695, PMID 1840701, PMID 8384312, PMID 8486366, PMID 7929358, PMID 16205979, PMID 1379593